MNXR105566: Amino Acid-Polyamine-Organocation (APC)

Reaction: L-asparagine (MNXM1107821) [side 1] + L-tryptophan (MNXM741553) [side 2] = L-asparagine (MNXM1107821) [side 2] + L-tryptophan (MNXM741553) [side 1]
Mass and charge balanced. Transport between compartments.
Compounds:
- L-asparagine (MNXM1107821; chebi:58048), C4H8N2O3, charge 0, SMILES NC(=O)C[C@H]([NH3+])C(=O)[O-]
- L-tryptophan (MNXM741553; chebi:57912), C11H12N2O2, charge 0, SMILES [NH3+][C@@H](CC1=CNC2=C1C=CC=C2)C(=O)[O-]
EC numbers: 2.A.3.8.1

The same reaction in each source database:
- BiGG r1613 (Amino Acid-Polyamine-Organocation (APC)): L-Tryptophan [cytosol] + L-Asparagine [extracellular] = L-Asparagine [cytosol] + L-Tryptophan [extracellular]
- VMH r1613: L-asparagine [cytosol] + L-tryptophan [extracellular] => L-asparagine [extracellular] + L-tryptophan [cytosol]
